Pathway figure: Model of the relationship between C16 cutin precursor synthesis and the ultrastructure and physical properties of the petal cuticle
Paper: Connecting the Molecular Structure of Cutin to Ultrastructure and Physical Properties of the Cuticle in Petals of Arabidopsis. Sylwester Mazurek, et al. Plant Physiol. 2017 Feb;173(2):1146-1163. PMC5291042, F9

Caption: Model of the relationship between C16 cutin precursor synthesis and the ultrastructure and physical properties of the petal cuticle. Cutin biosynthetic enzymes (in red) determine the ultrastructure of the cell wall-cuticle continuum and the physical properties of the cuticle. CYP776A performs the midchain hydroxylation of ω-OH C16:0, giving 10,16-diOH C16:0 that is esterified to glycerol by GPAT6. The resulting monoacylglycerol is further metabolized by DCR to a molecule required for nanoridge formation, potentially by linking it to a nonaliphatic component (?). Independent of 10,16-diOH C16:0 as substrate, DCR forms with unknown substrates cell wall-cuticle organizing molecules. The nanoridges present on petals reduce interactions with other surfaces, leading to a cuticle lacking adhesion. In the absence of DCR, CYP77A6 is hypothesized to be inactive, and only ω-OH C16:0 is incorporated in the cuticle via a GPAT6-dependent pathway not involving DCR. Defects in DCR, CYP77A6, and GPAT6 result in a nanoridge-free petal surface having a high degree of interaction with other surfaces and undergoing adhesion. The necessary transport steps that are involved in the transfer of cutin precursors to the cuticle are not shown. Blue dots symbolize possible zones of interaction with other surfaces. Cu, Cuticle; CW, cell wall; NR, nanoridge; OM; organizing molecule, PM, plasma membrane.
